Pathway figure: Three mechanisms of pexophagy in mammalian cells
Paper: Redox Regulation of Homeostasis and Proteostasis in Peroxisomes. Cheryl L. Walker, et al. Physiol Rev. 2018 Jan 1;98(1):89-115. PMC6335096, F5
Text mining of the figure suggests these Homo sapiens genes: NBR1, PEX2, PEX12, PEX10, PEX5, ATM, RHEB, TSC2, TSC1, ULK1, PEX26, PEX6, PEX1

Caption: Three mechanisms of pexophagy in mammalian cells. Three different forms of ubiquitin (Ub)-dependent pexophagy have been shown in mammals. 1) First, the ubiquitinylation of the overexpressed peroxisomal membrane-associated protein, PEX3, serves as a signal for the adaptor complex NBR1/p62, causing an induction of pexophagy. 2) The second method of pexophagy is triggered by high amounts of reactive oxygen and nitrogen species (ROS, RNS), which cause the activation of the ATM-TSC2 signaling node, which resides on the peroxisome membrane. ATM performs two functions: a) activation of the AMPK-TSC2 signaling node and the suppression of the mTORC1, together inducing autophagy via the activation of ULK1. b) ATM phosphorylates PEX5 at S141 position, which serves as a signal for the Ub E3 ligase (PEX2, PEX10, and PEX12) and the ubiquitinylation at K209. Following ubiquitinylation, the autophagic receptor/adaptor p62 is activated, resulting in the induction of pexophagy by binding the targeted peroxisome to a phagophore. 3) The third pathway begins by the mono-ubiquitinylation of the peroxisome matrix protein import receptor, PEX5, on Cys-11 and blocks the recycling of this mono-ubiquitinylated PEX5 (due to the failure of the cargo delivery into the matrix of the peroxisome) from the peroxisomal cytosol via the receptor recycling complex (AAA-ATPases, PEX1, and PEX6 anchored at peroxisome membrane via PEX26), which serves as a signal for pexophagy.
